Pathway: AMP biosynthesis via de novo pathway
Organism: Desulforapulum autotrophicum (strain ATCC 43914 / DSM 3382 / VKM B-1955 / HRM2) (Desulfobacterium autotrophicum)

Class: Purine metabolism

Sub-pathway: AMP from IMP
Step 1 of 2: Adenylosuccinate synthetase, gene purA (HRM2_17430), UniProt C0QB49, EC 6.3.4.4
  IMP + L-aspartate + GTP = N(6)-(1,2-dicarboxyethyl)-AMP + GDP + phosphate + 2 H(+) [RHEA:15753]
  Cofactors: Mg(2+)
  Location: Cytoplasm
  Evidence for the pathway: by sequence model
